SLITRK4: pathway-derived functional interactions
Reactome functional interaction network. Organism: Homo sapiens.

SLITRK4 is functionally linked, without direction, to [same complex, shared input] PTPRD.